Pathway figure: A model for the involvement of ethylene and auxin in root growth responses to different ABA treatments
Paper: The Biphasic Root Growth Response to Abscisic Acid in Arabidopsis Involves Interaction with Ethylene and Auxin Signalling Pathways. Xiaoqing Li, et al. Front Plant Sci. 2017;8:1493. PMC5574904, F6

Caption: A model for the involvement of ethylene and auxin in root growth responses to different ABA treatments. In the model, ABA regulates root growth through two distinct pathways: (1) an ethylene-independent stimulatory pathway that operates at low [ABA] and requires auxin signalling and auxin efflux through PIN2/EIR1; and (2) an ethylene-dependent inhibitory pathway that operates at high [ABA] and that also requires auxin signalling and auxin influx through AUX1. Ethylene regulates root growth through downstream auxin is based on the report that aux1-T mutant exhibited ACC-resistant root growth ().
